MNXR181255: alcohol dehydrogenase [NAD(P)+]

Reaction: NADH (MNXM10) + H(+) (MNXM1) + (11R)-dihydroartemisinic aldehyde (MNXM9378) = (3S,6E)-nerolidol (MNXM735062) + NAD(+) (MNXM8)
Mass and charge balanced.
Compounds:
- NADH (MNXM10; chebi:57945), C21H27N7O14P2, charge -2, SMILES NC(=O)C1=CN([C@@H]2O[C@H](COP(=O)([O-])OP(=O)([O-])OC[C@H]3O[C@@H](N4C=NC5=C4N=CN=C5N)[C@H](O)[C@@H]3O)[C@@H](O)[C@H]2O)C=CC1
- H(+) (MNXM1; mnx:PROTON), H, charge 1, SMILES [H+]
- (11R)-dihydroartemisinic aldehyde (MNXM9378; chebi:64691), C15H24O, charge 0, SMILES CC1=C[C@H]2[C@@H](CC1)[C@H](C)CC[C@H]2[C@@H](C)C=O
- (3S,6E)-nerolidol (MNXM735062; chebi:59958), C15H26O, charge 0, SMILES C=C[C@@](C)(O)CC/C=C(\C)CCC=C(C)C
- NAD(+) (MNXM8; chebi:57540), C21H26N7O14P2, charge -1, SMILES NC(=O)C1=CC=C[N+]([C@@H]2O[C@H](COP(=O)([O-])OP(=O)([O-])OC[C@H]3O[C@@H](N4C=NC5=C4N=CN=C5N)[C@H](O)[C@@H]3O)[C@@H](O)[C@H]2O)=C1
EC numbers: 1.1.1.71 (alcohol dehydrogenase [NAD(P)(+)])

The same reaction in each source database:
- ModelSEED rxn35919 (alcohol dehydrogenase [NAD(P)+]; ALCOHOL-DEHYDROGENASE-NADP+-RXN.c.metaexp.CPD-12568_CPD-7558_NAD_NADH; alcohol dehydrogenase [NAD(P)]; alcohol:NAD(P)+ oxidoreductase; aldehyde reductase (NADPH/NADH); retinal reductase): NAD + Nerolidol = NADH + H+ + (11R)-dihydroartemisinic aldehyde
